Potential association between the ER stress signaling pathway and obesity
Endoplasmic Reticulum Stress and Its Impact on Adipogenesis: Molecular Mechanisms Implicated. Gyuhui Kim, et al. Nutrients. 2023 Dec;15(24). PMC10745682, F2

The potential association between the ER stress signaling pathway and obesity. ER stress induced by a variety of factors activates the unfolded protein response (UPR). PERK, IRE1α, and ATF6α, located in the ER membrane, act as UPR messengers and maintain ER stability by coordinating protein production and gene expression. PERK reduces protein synthesis by modifying eIF2α and induces CHOP through ATF4 mRNA translation. IRE1α splices XBP1 mRNA to generate XBP1 and induces genes linked to ER function. XBP1 enhances ER membrane formation, protein folding, transport, and ERAD. ATF6α is processed in the Golgi by S1P and S2P to release p50ATF6α (cleaved ATF6), which is pivotal for genes involved in ER protein folding and processing. All of these processes are multifactorial and highly interlinked

Automatic matches of the figure's words to Homo sapiens gene names (unchecked): EIF2A, ATF6, IRS1, XBP1, ATF4
